NAD(+) biosynthesis in Shewanella baltica (strain OS155 / ATCC BAA-1091)

Class: Cofactor biosynthesis

Sub-pathway: deamido-NAD(+) from nicotinate D-ribonucleotide
Step 1 of 1: Probable nicotinate-nucleotide adenylyltransferase, gene nadD (Sbal_3272), UniProt A3D7N9, EC 2.7.7.18
  nicotinate beta-D-ribonucleotide + ATP + H(+) = deamido-NAD(+) + diphosphate [RHEA:22860]
  Function: Catalyzes the reversible adenylation of nicotinate mononucleotide (NaMN) to nicotinic acid adenine dinucleotide (NaAD).
  Evidence for the pathway: by sequence model

Sub-pathway: NAD(+) from deamido-NAD(+) (ammonia route)
Step 1 of 1: NH(3)-dependent NAD(+) synthetase, gene nadE (Sbal_2543), UniProt A3D5M3, EC 6.3.1.5
  deamido-NAD(+) + NH4(+) + ATP = AMP + diphosphate + NAD(+) + H(+) [RHEA:21188]
  Evidence for the pathway: by sequence model
